Styrene degradation in Acinetobacter baumannii ATCC 17978
Subsystem of iACB23LX: Novel high-quality model of A. baumannii ATCC 17978 (BioModels MODEL2309120001), a genome-scale metabolic model of Acinetobacter baumannii ATCC 17978. It holds 5 reactions and 9 genes.

1. Aldehyde dehydrogenase (phenylacetaldehyde, NAD) (ALDD19xr), EC 1.2.1.39, 1.2.1.5
   H2O + NAD+ + Phenylacetaldehyde ⇌ 2 H+ + NADH + Phenylacetic acid  (cytosol)
   Genes: YP_001084881.1 or YP_001084882.1
   Rhea 21392, 21393; KEGG R02536; MetaNetX MNXR95743

2. Amidase (AMID2), EC 3.5.1.11, 3.5.1.4
   H2O + 2 Phenylacetamide → Ammonium + Phenylacetic acid  (cytosol)
   Genes: YP_001084313.1 or YP_001084894.1
   KEGG R02540; MetaNetX MNXR95813

3. Homogentisateoxygen 1 2 oxidoreductase  decyclizing (HGNTOR), EC 1.13.11.5
   Homogentisate + O2 → 4 Maleylacetoacetate + H+  (cytosol)
   Rhea 15449, 15450; KEGG R02519; MetaNetX MNXR100628

4. Maleylacetoacetate isomerase (MACACI), EC 5.2.1.2
   4 Maleylacetoacetate → 4 Fumarylacetoacetate  (cytosol)
   Genes: YP_001083223.1 or YP_001084442.1 or YP_001085116.1 or YP_001086406.1
   Rhea 14817, 14818; KEGG R03181; MetaNetX MNXR101325

5. Fumarylacetoacetase (FUMAC), EC 3.7.1.2
   4 Fumarylacetoacetate + H2O → Acetoacetate + Fumarate + H+  (cytosol)
   Genes: YP_001086405.1
   Rhea 10244, 10245; KEGG R01364; MetaNetX MNXR99706

Genes: YP_001084881.1, YP_001084882.1, YP_001084313.1, YP_001084894.1, YP_001086405.1, YP_001083223.1, YP_001084442.1, YP_001085116.1, YP_001086406.1